Pathway figure: Genetics Behind the Glycosylation Patterns in the Biosynthesis of Dalbaheptides
Paper: Genetics Behind the Glycosylation Patterns in the Biosynthesis of Dalbaheptides. Oleksandr Yushchuk, et al. Front Chem. 2022;10:858708. PMC8987122, F1

Caption: Enzymes involved in the biosynthesis of non-conventional aminosugars, decorating aglycones of some dalbaheptides. Biosynthetic pathway of l-epivancosamine serves as a model, since EvaA-B-C-D-E, coded within cep, are the only enzymes that were studied experimentally. Functions of all other enzymes were assigned by in silico comparison (is); (abs) indicates that the corresponding gene is absent from BGCs; (?) indicates that the assigned function is speculative, having no experimentally investigated prototype. Asterisk at DvaE indicates that this protein is mutated. Refer to the main text for more details.
